2 reactions in ModelSEED biochemistry, ordered through shared intermediates.

1. rxn25896 | RXN-9864.c | O2 + 2-Oxoglutarate + MCPA => CO2 + Succinate + Glyoxalate + 4-Chloro-2-methylphenol | EC 1.14.11.-
2. rxn25897 | 4-chloro-2-methylphenol hydroxylase | NADPH + O2 + H+ + 4-Chloro-2-methylphenol => H2O + NADP + 5-Chloro-3-methylcatechol | EC 1.14.13.20

The MetaCyc pathway above is 4-chloro-2-methylphenoxyacetate degradation.
Classes: Chloroaromatic Compound Degradation; Chlorinated Compound Degradation; Aromatic Compound Degradation; Degradation/Utilization/Assimilation